Reaction: TorD + MobA <-> Enzyme-ligand complex (SABIO-RK)

Escherichia coli: molybdenum cofactor guanylyltransferase (EC 2.7.7.77), torD (P36662), mobA (P32173), mocA (Q46810). Source: Molybdopterin dinucleotide biosynthesis in Escherichia coli: identification of amino acid residues of molybdopterin dinucleotide transferases that determine specificity for binding of guanine or cytosine nucleotides (PMID 21081498).
  MobA + TorD => Enzyme-ligand complex